ATP synthase subunit e, mitochondrial (gene ATP5I, UniProt Q00361, BMDBP00753)

Organism: Bos taurus
Type: enzyme
General function: Involved in hydrogen ion transmembrane transporter acti
Specific function: Mitochondrial membrane ATP synthase (F(1)F(0) ATP synthase or Complex V) produces ATP from ADP in the presence of a proton gradient across the membrane which is generated by electron transport complexes of the respiratory chain. F-type ATPases consist of two structural domains, F(1) - containing the extramembraneous catalytic core, and F(0) - containing the membrane proton channel, linked together by a central stalk and a peripheral stalk. During catalysis, ATP synthesis in the catalytic domain of F(1) is coupled via a rotary mechanism of the central stalk subunits to proton translocation. Part of the complex F(0) domain. Minor subunit located with subunit a in the membrane.

Associated metabolites
Hydrogen